Halothane
Caenorhabditis elegans, Comparative Toxicogenomics Database, MeSH D006221

Interactions in context:
- EAT-16 gene mutant form results in decreased susceptibility to Halothane (PMID 11404329)
- EGL-10 gene mutant form results in decreased susceptibility to Halothane (PMID 11404329)
- GAS-1 gene mutant form results in increased susceptibility to Halothane (PMID 11278828)
- GOA-1 gene mutant form results in decreased susceptibility to Halothane (PMID 11404329)
- UNC-64 gene mutant form results in decreased susceptibility to Halothane (PMID 21945072)
- UNC-79 gene mutant form results in increased susceptibility to Halothane (PMID 21945072)
